Relations of Homo sapiens TRAF6 in PhosphoSitePlus, through Pathway Commons

TRAF6 has its phosphorylation controlled by GSK3B [PMID 30806153].